MNXR197018: reaction in the MetaNetX namespace

Reaction: Tetracenomycin C (MNXM1367248) + NADP(+) (MNXM5) = 4-dehydro-tetracenomycin C (MNXM164295) + H(+) (MNXM1) + NADPH (MNXM738702)
Mass and charge balanced.

The same reaction in each source database:
- ModelSEED rxn48499: NADPH + H+ + 4-dehydro-tetracenomycin C = NADP + Tetracenomycin C
